Data on one enzyme class from the literature (BRENDA)
Natural substrates and products in Rattus norvegicus: sn-glycero-3-phospho-1-D-myo-inositol + H2O -> ? [Dawson 1979]; regulation of GDE1 activity by G protein signalling, GDE1 provides a link between phosphoinositide metabolism and G protein signal transduction, GDE1 is most likely involved in the remodeling of membrane phosphoinositides and regulation of membrane phospholipid composition, and hence in intracellular membrane trafficking [Zheng 2003]
Substrates and products in Rattus norvegicus: no hydrolysis of glycerophosphocholine [Dawson 1979]; sn-glycero-3-phospho-1-D-myo-inositol + H2O -> sn-glycero 3-phosphate + inositol [Dawson 1979]; 1-(sn-glycero-3-phospho)-1D-myo-inositol + H2O -> myo-inositol + sn-glycerol 3-phosphate (selectively hydrolyzes glycerophosphoinositol over glycerophosphocholine) [Zheng 2003]; glycerophosphocholine + H2O -> choline + glycerolphosphate (selectively hydrolyzes glycerophosphoinositol over glycerophosphocholine) [Zheng 2003]; glycerophosphoinositol 4-phosphate and glycerophosphoinositol 4,5-diphosphate are potential substrates [Zheng 2003]
Metals and ions in Rattus norvegicus: Mg2+ (required, optimal concentration 10 mM) [Dawson 1979]; Mn2+ (required, optimal concentration 10 mM) [Dawson 1979]; Mg2+ (10 mM, 3fold activation) [Zheng 2003]; not activated by Ca2+ [Zheng 2003]
Activators (+) in Rattus norvegicus: GDE1 activity expressed in HEK 293T cells can be regulated by stimulation of G protein-coupled, alpha/beta-adrenergic and lysophospholipid receptors, isoproterenol increases the GDE1 activity by 50% compared with untreated cells [Zheng 2003]
Inhibitors (-) in Rattus norvegicus: Ca2+ (inhibition above 10 mM) [Dawson 1979]; EDTA [Dawson 1979]; glycerophosphate [Dawson 1979]; sn-glycero-3-phospho-1-D-myo-inositol (above 3 mM) [Dawson 1979]; glycerophosphoethanolamine (blocks the hydrolysis of glycerophosphoinositol by 30%) [Zheng 2003]; glycerophosphoinositol 4,5-diphosphate (blocks the hydrolysis of glycerophosphoinositol by 70%) [Zheng 2003]; Glycerophosphoinositol 4-phosphate (blocks the hydrolysis of glycerophosphoinositol by 30%) [Zheng 2003]; glycerophosphoserine (blocks the hydrolysis of glycerophosphoinositol by 80%) [Zheng 2003]; GDE1 activity expressed in HEK 293T cells can be regulated by stimulation of G protein-coupled, alpha/beta-adrenergic and lysophospholipid receptors, phenylephrine reduces the GDE1 activity by 30% and lysophatidic acid by 40% compared with untreated cells [Zheng 2003]
KM in Rattus norvegicus: 12 mM for 1-(sn-glycero-3-phospho)-1D-myo-inositol (pH 7.5, 37°C) [Zheng 2003]
Localisation in Rattus norvegicus: microsome [Dawson 1979]; membrane (integral membrane protein, the catalytic GDE domain faces the lumen/extracellular space and the C-terminus faces the cytoplasm) [Zheng 2003]
Source tissue in Rattus norvegicus: brain [Dawson 1979]; intestinal mucosa [Dawson 1979]; kidney [Dawson 1979]; liver [Dawson 1979]; pancreas [Dawson 1979]; spleen [Dawson 1979]
Post-translational modification in Rattus norvegicus: glycoprotein [Zheng 2003]
Variants in Rattus norvegicus: E97A/D99A (catalytic domain double mutant with negligible activity) [Zheng 2003]; H112A (catalytic domain mutant with negligible activity) [Zheng 2003]
Subunits in Rattus norvegicus: x * 43000, SDS-PAGE [Zheng 2003]
Molecular weight in Rattus norvegicus: 43000 Da (x * 43000, SDS-PAGE) [Zheng 2003]
pH optimum in Rattus norvegicus: 7.7 [Dawson 1979]; 7.5 (around) [Zheng 2003]
pH range in Rattus norvegicus: 7.1-8.3 [Dawson 1979]
Temperature optimum in Rattus norvegicus: 37 °C (assay at) [Zheng 2003]
Thermal stability in Rattus norvegicus: 55 °C (5 min, 10% loss of activity) [Dawson 1979]; 60 °C (5 min, 80% loss of activity) [Dawson 1979]
Cloning in Rattus norvegicus: expression in HEK 293T cells [Zheng 2003]
Natural substrates and products in Homo sapiens: glycerophosphoinositol + H2O -> glycerol 3-phosphate + inositol [Yanaka 2007]
Localisation in Homo sapiens: endoplasmic reticulum [Yanaka 2007]; Golgi apparatus [Yanaka 2007]; membrane [Yanaka 2007]; mitochondrion [Yanaka 2007]; plasma membrane [Yanaka 2007]; vacuole [Yanaka 2007]
Source tissue in Homo sapiens: brain (DNA-template obtained from a brain cDNA library) [Yanaka 2007]
Post-translational modification in Homo sapiens: several potential phosphorylation sites detected, possible regulation by kinase phosphorylation [Yanaka 2007]
Subunits in Homo sapiens: x * 37700, calculated from the deduced amino acid sequence [Yanaka 2007]
Molecular weight in Homo sapiens: 37700 Da (x * 37700, calculated from the deduced amino acid sequence) [Yanaka 2007]
pI in Homo sapiens: 6.51 (calculated from the deduced amino acid sequence) [Yanaka 2007]
Cloning in Homo sapiens: expressed as GST-tag fusion protein in Escherichia coli BL21(DE3) Gold [Yanaka 2007]
Natural substrates and products in Mus musculus: glycerophosphoinositol + H2O -> glycerol 3-phosphate + inositol (enzyme selectively hydrolyzes glycerophosphoinositol) [Yanaka 2007]
Metals and ions in Mus musculus: KCl (in vitro: no direct decrease in GDPD5 activity, measuring choline by chemiluminescence, substrate sn-glycero-3-phosphocholine) [Gallazzini 2008]; NaCl (in vivo: activity decreases (mIMCD-3 cell), measuring choline by chemiluminescence, substrate sn-glycero-3-phosphocholine. in vitro: no direct decrease in GDPD5 activity, GPC-PDE in vitro activity is reduced by over 60% in immuno-precipitates from HEK293 cells exposed to high NaCl concentration.) [Gallazzini 2008]
Inhibitors (-) in Mus musculus: Urea (in vivo: activity decreases in vivo (mIMCD-3 cell), measuring choline by chemiluminescence, substrate sn-glycero-3-phosphocholine. in vitro: no directl inhibition of GDPD5 activity, GPC-PDE in vitro activity is reduced by over 60% in immuno-precipitates from HEK293 cells exposed to high urea concentration.) [Gallazzini 2008]
Localisation in Mus musculus: membrane (integral membrane protein) [Yanaka 2007]
Source tissue in Mus musculus: IMCD-3 cell [Gallazzini 2008]
Cloning in Mus musculus: expression in mIMCD-3 cell: GDPD5 expression reduces (mRNA level) when osmolarity is increased from 300 to 700 mosmol/kg by adding NaCl (200 mosmol/kg) and urea (200 mosmol/kg) in combination. HEK293 cells transfected with GDPD5: recombinant GDPD5 is perinuclear. GDPD5 colocalizes with neuropathy target esterase in the ER of HEK293 cells. Expression of GDPD5 increases GPC-PDE activity (specific siRNA assay to knock down GDPD5, mIMCD-3 cells) [Gallazzini 2008]

Enzyme: EC 3.1.4.44: glycerophosphoinositol glycerophosphodiesterase.
KEGG pathways: Glycerophospholipid metabolism
MetaCyc pathways: phosphatidylcholine resynthesis via glycerophosphocholine
Protein in Rattus norvegicus: studied in [Dawson 1979, Zheng 2003]
Names used in Rattus norvegicus: GDE1 (formerly MIR16, membrane interacting protein of RGS16) [Zheng 2003]; GPI-PDE [Zheng 2003]; sn-glycero-3-phospho-1-inositol glycerophosphohydrolase [Zheng 2003]
Protein in Homo sapiens: GDE1 (Q9NZC3) [Yanaka 2007]
Names used in Homo sapiens: GDE1 [Yanaka 2007]; GDE1/MIR16 [Yanaka 2007]; glycerophosphoinositol phosphodiesterase [Yanaka 2007]; membrane interacting protein of regulator of G protein signaling 16 [Yanaka 2007]; membrane interacting protein of RGS16 [Yanaka 2007]; MIR16 [Yanaka 2007]
Protein in Mus musculus: studied in [Yanaka 2007]; Gdpd5 (Q640M6) [Gallazzini 2008]
Names used in Mus musculus: GDE1 [Yanaka 2007]; glycerophosphodiester phosphodiesterase domain containing 5 (GDPD5, BC024955) [Gallazzini 2008]

References:
[Dawson 1979] Dawson, R.M.C.; Hemington, N.; Richards, D.E.; Irvine, R.F. sn-Glycero(3)phosphoinositol glycerophosphohydrolase. A new phosphodiesterase in rat tissues (1979), Biochem. J., 182, 39-45.
[Zheng 2003] Zheng, B.; Berrie, C.P.; Corda, D.; Farquhar, M.G. GDE1/MIR16 is a glycerophosphoinositol phosphodiesterase regulated by stimulation of G protein-coupled receptors (2003), Proc. Natl. Acad. Sci. USA, 100, 1745-1750.
[Yanaka 2007] Yanaka, N.; Nogusa, Y.; Fujioka, Y.; Yamashita, Y.; Kato, N. Involvement of membrane protein GDE2 in retinoic acid-induced neurite formation in Neuro2A cells (2007), FEBS Lett., 581, 712-718.
[Gallazzini 2008] Gallazzini, M.; Ferraris, J.D.; Burg, M.B. GDPD5 is a glycerophosphocholine phosphodiesterase that osmotically regulates the osmoprotective organic osmolyte GPC (2008), Proc. Natl. Acad. Sci. USA, 105, 11026-11031.